Calcium and calcium-permeable channels in the control of autophagy
Calcium-permeable ion channels in control of autophagy and cancer. Artem Kondratskyi, et al. Front Physiol. 2013;4:272. PMC3788328, F1

Calcium and calcium-permeable channels in the control of autophagy. Inhibitory and stimulatory actions of Ca2+ on autophagy as well as calcium-permeable channels that could be potentially involved in autophagy regulation are depicted. Ca2+ mobilizing agents, such as vitamin D3, thapsigargin and ionomycin, lead to increase in cytosolic Ca2+ ([Ca2+]cyt) concentration and subsequent activation of CAMKK-beta, followed by AMPK-dependent mTOR inhibition and autophagy stimulation. ER-stress induced elevation of [Ca2+]cyt levels activate PKCtheta which stimulates autophagy. Additionally, increased [Ca2+]cyt induce activation of DAPK, which phosphorylates Beclin1, thereby promoting its dissociation from Bcl-XL and Bcl-2 inhibitory proteins, and thus stimulate autophagy. Cadmium induces autophagy through elevation of cytosolic Ca2+ via IP3R and subsequent ERK activation. In contrast, constitutive IP3R mediated Ca2+ release to mitochondria maintains ATP production and AMPK inhibition, thereby suppressing autophagy. The inhibition of IMPase by Li+ causes a decrease in IP3 levels and autophagy induction. Further, IP3R-dependent Ca2+ release from the ER as well as amino acids-induced increase in [Ca2+]cyt maintain an elevated mTORC1 activity, thus inhibiting autophagy. In addition, IP3R represses autophagy through Bcl-2-mediated binding of Beclin1. Also, increased Ca2+ influx through L-type calcium channels on the plasma membrane activates calpains and consequently Gsalpha/Adenylyl cyclase/cAMP/Epac/Rap2B/PLC-ε pathway which negatively regulates autophagy by promoting IP3 production, IP3R activation and Ca2+ release.

Automatic matches of the figure's words to Homo sapiens gene names (unchecked): RAB2B, TRPV5, TRPV6, TRPV1, TRPM8, MCU, TRPM2, MTOR, TRPV2
